MNXR196412: flaviolin linalyltransferase

Reaction: (2E)-geranyl diphosphate + Flaviolin = diphosphate + 3-linalylflaviolin
Mass and charge balanced.
Compounds:
- (2E)-geranyl diphosphate (MNXM100; chebi:58057), C10H17O7P2, charge -3, SMILES CC(C)=CCC/C(C)=C/COP(=O)([O-])OP(=O)([O-])[O-]
- Flaviolin (MNXM1372541; seedM:cpd17995), C10H5O5, charge -1, SMILES O=C1[CH-]C(=O)C2=C(O)C=C(O)C=C2C1=O
- diphosphate (MNXM11; chebi:33019), HO7P2, charge -3, SMILES [H]OP(=O)([O-])OP(=O)([O-])[O-]
- 3-linalylflaviolin (MNXM146351; chebi:78347), C20H21O5, charge -1, SMILES C=CC(C)(CCC=C(C)C)C1=C([O-])C(=O)C2=C(C1=O)C(O)=CC(O)=C2
EC numbers: 2.5.1.123 (flaviolin linalyltransferase)

The same reaction in each source database:
- ModelSEED rxn48521: Geranyldiphosphate + Flaviolin = PPi + H+ + 2,5,7-trihydroxy-3-(3,7-dimethylocta-1,6-dien-3-yl)naphthalene-1,4-dione
